Reaction: 4-Acetamido-o-benzoquinone + H2O = 4-acetamidophenol + O2
Mass and charge balanced.
Compounds:
- 4-Acetamido-o-benzoquinone (MNXM166305; sabiorkM:26334), C8H7NO3, charge 0, SMILES CC(O)=NC1=CC(=O)C(=O)C=C1
- H2O (WATER; mnx:WATER), H2O, charge 0, SMILES [H]O[H]
- 4-acetamidophenol (MNXM1944; chebi:46195), C8H9NO2, charge 0, SMILES CC(=O)NC1=CC=C(O)C=C1
- O2 (MNXM735438; chebi:15379), O2, charge 0, SMILES O=O

The same reaction in each source database:
- SABIO-RK: O2 + Acetaminophen = H2O + 4-Acetamido-o-benzoquinone

Names: tyrosinase
EC numbers: 1.14.18.1 (tyrosinase)
Source identifiers: SABIO-RK 11268
MetaNetX MNXR130366
